# Perakine
KEGG compound C19932
Also called: Raucaffrine

Properties
- Formula: C21H22N2O3
- Exact mass: 350.1630
- Mol weight: 350.41

Reactions
- Raucaffrinoline + NADP+ <=> Perakine + NADPH + H+ (R09806, EC 1.1.1.317)

Cross-references
- CAS: 4382-56-3
- PubChem: 135626398
- KNApSAcK: C00024279
